Pathway figure: Temporal regulation of HIF-1A and HIF-2A signaling under hypoxic conditions
Paper: Oncometabolites and Hypoxia-Regulated Exosomes Shape HIF-Driven Macrophage Programs Across Type 2 Diabetes, Atherosclerosis, and Cancer. Antonina Nowinka, et al. Int J Mol Sci. 2026 Mar;27(5). PMC12984892, F1
Text mining of the figure suggests these Homo sapiens genes: VHL, ALDOA, LDHA, PGK1

Caption: Temporal regulation of HIF-1α and HIF-2α signaling under hypoxic conditions. Under normoxic conditions, prolyl hydroxylase domain (PHD) enzymes promote hydroxylation and proteasomal degradation of HIF-α subunits. Acute hypoxia inhibits PHD activity, leading to rapid stabilization of HIF-1α and the formation of transcriptionally active HIF complexes that drive metabolic and angiogenic responses. During prolonged hypoxia, HIF-1α levels decline, whereas HIF-2α remains stabilized and predominates in regulating transcriptional programs associated with chronic hypoxia adaptation. This temporal shift illustrates the HIF isoform switch in response to varying durations of hypoxia. Arrows indicate the direction of regulatory events within the hypoxia response pathway: downward arrows denote reduced oxy-gen availability or inhibitory steps, upward arrows reflect increased expression or activation, and horizontal arrows represent the temporal progression from acute to chronic hypoxia
